Drug-mediated inhibition of CDK4/CDK6 activity

Organism: Homo sapiens
Source: Reactome R-HSA-9754119

Cyclin dependent kinases CDK4 and CDK6 regulate crucial steps in the G1 phase of the cell cycle that commit cells to transition to the S phase and ultimately divide. Many growth signaling pathways, frequently perturbed in cancer, converge on CDK4/CDK6 activation, thus driving cellular proliferation. This makes CDK4 and CDK6 promising targets for anti-cancer therapy. So far, three CDK4/6 inhibitors, palbociclib, ribociclib and abemaciclib, have been approved for clinical use and many others are at different stages of clinical testing. CDK4/6 inhibitors mainly have a cytostatic effect on tumor cells, but can also influence immune response to tumor by targeting immune system cells in the tumor microenvironment. While intact RB1, the main target of CDK4/6 during cell cycle progression, is in general considered to be a prerequisite for the success of CDK4/6-targeted anti-cancer therapy, the status of other, less explored CDK4/6 targets can also affect the treatment outcome. For review, please refer to Asghar et al. 2015, Klein et al. 2018, Álvarez-Fernández and Malumbres 2020, Petroni et al. 2020).
References, PMID: 25633797, 32346095, 32289274, 29731395

Parent pathway: Cyclin D associated events in G1

Steps (the source gives no order):

1. CDK4 inhibitors bind CDK4
Inputs: p-T172-CDK4:CCND + CDK4 inhibitors
Outputs: p-T172-CDK4:CCND:CDK4 inhibitors
Takes place in: nucleoplasm
The following small kinase inhibitors have been shown to compete with ATP binding and inhibit the catalytic activity of CDK4 in the context of the CDK4 complex with cyclin D1 (CCND1):
Abemaciclib (LY2835219): inhibits phosphorylation of RB1 at residue S780 by the complex of CDK4 and CCND1 (Gelbert et al. 2014);
Alvocidib (flavopiridol): inhibits CDK4-mediated phosphorylation of RB1 (Carlson et al. 1996);
Fascaplysin: inhibits phosphorylation of RB1 at residues S780 and S795 (Soni et al. 2000); shows negligible activity against the complex of CDK4 and cyclin D2 (CCND2), and the complex of CDK4 and cyclin D3 (CCND3);
Lerociclib (G1T38): inhibits phosphorylation of RB1 at residues S807 amd S811 (Bisi et al. 2017);
Palbociclib (PD-0332991): binds to the dimers of CDK4 and CCND1 and inhibits CDK4:CCND1-mediated phosphorylation of RB1 (Fry et al. 2004; Guiley et al. 2019) on residues S780 and S795 (Fry et al. 2004); ineffective against trimers of CDK4, CCND1 and p27 (Guiley et al. 2019);
R547: inhibits phosphorylation of RB1 at residues S780 and S795 (DePinto et al. 2006);
RGB-286638: inhibits phosphorylation of RB1 at residues S807 and S811, to a lesser extent at S780 (Cirstea et al. 2013);
Ribociclib: inhibits CDK4:CCND1-mediated phosphorylation of RB1; ineffective against trimers of CDK4, CCND1 and p27 (Guiley et al. 2019);
Riviciclib (P276-00): inhibits CDK4-mediated phosphorylation of RB1 on residue S780 (Joshi et al. 2007);
RO-0505124: inhibits CDK4-mediated phosphorylation of RB1 at residue S795 (Burgess et al. 2006);
RO-0506220: inhibits CDK4-mediated phosphorylation at residue S795 (Burgess et al. 2006);
Trilaciclib (G1T28): inhibits phosphorylation of RB1 at residues S807 amd S811 (Bisi et al. 2016);
Voruciclib (P1446A): ~5 times less potent against the complex of CDK4 and CCND1 (~4 nM) than against CDK9 (~0.7 nM) (Dey et al. 2017); inhibits phosphorylation of RB1 on residues S780 and T821 (Paiva et al. 2015);
Dalpiciclib (SHR6390): annotated as a candidate CDK4 inhibitor; binding to and inhibition of CDK4 have not been tested outside the patent registration (patent number WO2014183520A1); inhibits RB1 phosphorylation at residue S780 (Wang et al. 2017, Long et al. 2019);
K00024 (indolocarbazole derivative 4d): annotated as a candidate CDK4 inhibitor; competes with ATP for binding to activated CDK4 (tested using CDK4 complex with CCND1 - species from which the CDK4:CCND1 complex was derived was not specified in the study); the effect on RB1 phosphorylation has not been tested (Zhu et al. 2003);
Milciclib (PHA848125): annotated as a candidate CDK4 inhibitor; moderately inhibits the complex of CDK4 and CCND1; the effect on RB1 phosphorylation has not been tested (Jorda et al. 2018);
PF-06873600 (ebvaciclib): annotated as a candidate CDK4 inhibitor; competes with ATP for binding to activated CDK4 (tested using CDK4 complex with CCND1), primarily targeting CDK2 and showing higher efficacy against CDK6 than CDK4; inhibition of RB1 phosphorylation observed but publication pending (Freeman-Cook et al. 2021).
The following small kinase inhibitors are annotated as candidate inhibitors of the CDK4 in complex with cyclin D2 (CCND2):
Abemaciclib: annotated as a candidate; inhibits proliferation of acute myeloid leukemia (AML) cells expressing high levels of CCND2 (Nakatani et al. 2021);
Dalpiciclib (SHR6390): annotated as a candidate CDK4 inhibitor; binding to and inhibition of CDK4 have not been tested outside the patent registration (patent numberWO2014183520A1); inhibits RB1 phosphorylation at residue S780 (Wang et al. 2017, Long et al. 2019);
Palbociclib (PD-0332991): annotated as a candidate; leads to G1 arrest in CCND2 expressing cells (Smith et al. 2016, Nakatani et al. 2021).
The following small kinase inhibitors have been shown to compete with ATP binding and inhibit the catalytic activity of CDK4 in the context of the CDK4 complex with cyclin D3 (CCND3):
Abemaciclib (LY2835219): also shown to inhibit RB1 phosphorylation at S807 and S811 (Chen et al. 2016);
Dinaciclib (SHC727965): inhibits CDK4-mediated phosphorylation of RB1 on residues S807 and S811 (Chen et al. 2016);
Palbociclib (PD-0332991): inhibits the complex of CDK4 and CCND3 (Fry et al. 2004; Chen et al. 2016); inhibits CDK4-mediated phosphorylation of RB1 on residues S780 and S795 (Fry et al. 2004), as well as S807 and S811 (Chen et al. 2016); the effect may depend on the association of the CDK4:CCND3 dimer with p21 and p27, so that palbociclib is effective against the trimers of CDK4, CCND3 and p21/p27, and ineffective against CDK4:CCND3 dimers (Paternot et al. 2014);
Ribociclib (LE-0011): inhibits CDK4-mediated phosphorylation of RB1 on residues S807 and S811, but is less potent than palbociclib (Chen et al. 2016);
Dalpiciclib (SHR6390): annotated as a candidate CDK4 inhibitor; binding to and inhibition of CDK4 have not been tested outside the patent registration (patent number WO2014183520A1); inhibits RB1 phosphorylation at residue S780 (Wang et al. 2017, Long et al. 2019).
Where:
  p-T172-CDK4:CCND = any of p-T172-CDK4:CCND1, p-T172-CDK4:CCND2, p-T172-CDK4:CCND3
  p-T172-CDK4:CCND1 = complex of p-T172-CDK4, CCND1
  p-T172-CDK4: with O-phospho-L-threonine at 172
  p-T172-CDK4:CCND2 = complex of CCND2, p-T172-CDK4
  p-T172-CDK4:CCND3 = complex of p-T172-CDK4, CCND3
  CDK4 inhibitors = any of CDK4 inhibitors (CCND1), CDK4 inhibitors (CCND2), CDK4 inhibitors (CCND3)
  CDK4 inhibitors (CCND1) = any of LY2835219, alvocidib, fascaplysin, G1T38, PD-0332991, R547, RGB-286638, LEE011, P276-00, RO0505124, RO0506220, G1T28, P1446A, SHR6390, K00024, ebvaciclib, milciclib
  LY2835219 = abemaciclib [Guide to Pharmacology:7382]
  alvocidib = alvocidib [Guide to Pharmacology:5680]
  fascaplysin = fascaplysin [Guide to Pharmacology:5969]
  G1T38 = lerociclib [Guide to Pharmacology:10313]
  PD-0332991 = palbociclib [Guide to Pharmacology:7380]
  R547 = R547 [Guide to Pharmacology:5707]
  RGB-286638 = RGB-286638 [Guide to Pharmacology:7744]
  LEE011 = ribociclib [Guide to Pharmacology:7383]
  P276-00 = riviciclib [Guide to Pharmacology:7934]
  RO0505124 = Ro-0505124 [Guide to Pharmacology:8203]
  RO0506220 = Ro-0506220 [PubChem Compound:9933545]
  G1T28 = trilaciclib [Guide to Pharmacology:9626]
  P1446A = voruciclib [Guide to Pharmacology:9923]
  SHR6390 = dalpiciclib [Guide to Pharmacology:11189]
  K00024 = Cdk4 inhibitor [Guide to Pharmacology:5950]
  ebvaciclib = PF-06873600 [Guide to Pharmacology:10426]
  milciclib = milciclib [Guide to Pharmacology:7938]
  CDK4 inhibitors (CCND2) = any of LY2835219, SHR6390, PD-0332991
  CDK4 inhibitors (CCND3) = any of LY2835219, SCH727965, PD-0332991, LEE011, SHR6390
  SCH727965 = dinaciclib [Guide to Pharmacology:7379]
  p-T172-CDK4:CCND:CDK4 inhibitors = any of p-T172-CDK4:CCND1:CDK4 inhibitors (CCND1), p-T172-CDK4:CCND2:CDK4 inhibitors (CCND2), p-T172-CDK4:CCND3:CDK4 inhibitors (CCND3)
  p-T172-CDK4:CCND1:CDK4 inhibitors (CCND1) = complex of CDK4 inhibitors (CCND1), p-T172-CDK4:CCND1
  p-T172-CDK4:CCND2:CDK4 inhibitors (CCND2) = complex of CDK4 inhibitors (CCND2), p-T172-CDK4:CCND2
  p-T172-CDK4:CCND3:CDK4 inhibitors (CCND3) = complex of CDK4 inhibitors (CCND3), p-T172-CDK4:CCND3
References, PMID: 27146121, 8674031, 26826116, 12747775, 30724426, 33068248, 28418845, 30234987, 27496135, 10973815, 28578693, 34110834, 17121911, 25486476, 24919854, 16476733, 31831640, 29269870, 17363486, 15542782, 26606677, 23807770
Follows, from another pathway: CDK4/6:CCND complexes are activated by T-loop phosphorylation of CDK4/6 (in Cyclin D associated events in G1)

2. CDK6 inhibitors bind CDK6
Inputs: CDK6 inhibitors + p-T177-CDK6:CCND
Outputs: p-T177-CDK6:CCND:CDK6 inhibitors
Takes place in: nucleoplasm
The following small kinase inhibitors have been shown to compete with ATP binding and inhibit the catalytic activity of CDK6 in the context of the CDK6 complex with cyclin D1 (CCND1):
Abemaciclib (LY2835219): inhibits CDK6:CCND1-mediated phosphorylation of RB1 at residue S780 (Gelbert et al. 2014) and at S807 and S811 (Chen et al. 2016);
Dinaciclib (SHC727965): inhibits CDK6-mediated phosphorylation of RB1 on residues S807 and S811 (Chen et al. 2016);
Fascaplysin: inhibits phosphorylation of RB1 at residues S780 and S795 (Soni et al. 2000); it is 10 times less effective against CDK6:CCND1 than CDK4:CCND1; shows negligible activity against the complex of CDK6 and cyclin D2 (CCND2);
Palbociclib (PD-0332991): inhibits CDK6-mediated phosphorylation of RB1 on residues S807 and S811 (Chen et al. 2016);
Ribociclib: inhibits CDK6-mediated phosphorylation of RB1 on residues S807 and S811, but is less potent than palbociclib (Chen et al. 2016);
Voruciclib (P1446A): ~5 times less potent against the complex of CDK6 and CCND1 (~3 nM) than against CDK9 (~0.7 nM) (Dey et al. 2017); inhibits phosphorylation of RB1 on residues S780 and T821 (Paiva et al. 2015);
Dalpiciclib (SHR6390): annotated as a candidate CDK6 inhibitor; binding to and inhibition of CDK6 have not been tested outside the patent registration (patent number WO2014183520A1); inhibits RB1 phosphorylation at residue S780 (Wang, Li et al. 2017, Long et al. 2019);
PF-06873600 (ebvaciclib): annotated as a candidate CDK6 inhibitor; competes with ATP for binding to activated CDK6 (tested using CDK6 complex with CCND1), primarily targeting CDK2 and showing higher efficacy against CDK6 than CDK4; inhibition of RB1 phosphorylation observed but publication pending (Freeman-Cook et al. 2021).
The following small kinase inhibitors are annotated as inhibitors of the CDK6 in complex with cyclin D2 (CCND2):
Palbociclib: inhibits the complex of CDK6 and CCND2 (Fry et al. 2004) and phosphorylation of RB1 on residues S780 and S795 (Fry et al. 2004); leads to G1 arrest in CCND2 expressing cells (Smith et al. 2016, Nakatani et al. 2021);
Abemaciclib: annotated as a candidate; inhibits proliferation of acute myeloid leukemia (AML) cells expressing high levels of CCND2 (Nakatani et al. 2021);
Dalpiciclib (SHR6390): annotated as a candidate CDK6 inhibitor; binding to and inhibition of CDK6 have not been tested outside the patent registration (patent number WO2014183520A1); inhibits RB1 phosphorylation at residue S780 (Wang, Li et al. 2017, Long et al. 2019);
The following small kinase inhibitors have been shown to compete with ATP binding and inhibit the catalytic activity of CDK6 in the context of the CDK6 complex with cyclin D3 (CCND3):
Lerociclib (G1T38): inhibits phosphorylation of RB1 at residues S807 amd S811 (Bisi et al. 2017);
Trilaciclib (G1T28): inhibits phosphorylation of RB1 at residues S807 amd S811 (Bisi et al. 2016);
Dalpiciclib (SHR6390): annotated as a candidate CDK6 inhibitor; binding to and inhibition of CDK6 have not been tested outside the patent registration (patent number WO2014183520A1); inhibits RB1 phosphorylation at residue S780 (Wang, Li et al. 2017, Long et al. 2019);
Palbociclib (PD-0332991): annotated as a candidate; inhibits CDK6-mediated phosphorylation of RB1 but the effect may depend on the association of the CDK6:CCND3 dimer with p21 and p27;
Ribociclib: annotated as a candidate; especially effective in inhibiting growth of tumors expressing high levels of CDK6 and CCND3 (Wang, Nicolay et al. 2017);
Riviciclib (P276-00): annotated as a candidate CDK6 inhibitor; it was shown to competes with ATP for binding to activated CDK6, tested using the complex of CDK6 and CCND3, but is ~6 times less efficient in inhibiting CDK6 (~400 nM) than CDK4 (~60 nM) (Joshi et al. 2007).
Where:
  CDK6 inhibitors = any of CDK6 inhibitors (CCND1), CDK6 inhibitors (CCND2), CDK6 inhibitors (CCND3)
  CDK6 inhibitors (CCND1) = any of LY2835219, SCH727965, fascaplysin, PD-0332991, LEE011, P1446A, SHR6390, ebvaciclib
  CDK6 inhibitors (CCND2) = any of PD-0332991, LY2835219, SHR6390
  CDK6 inhibitors (CCND3) = any of G1T38, G1T28, SHR6390, PD-0332991, P276-00, LEE011
  p-T177-CDK6:CCND = any of p-T177-CDK6:CCND1, p-T177-CDK6:CCND2, p-T177-CDK6:CCND3
  p-T177-CDK6:CCND1 = complex of p-T177-CDK6, CCND1
  p-T177-CDK6: with O-phospho-L-threonine at 177
  p-T177-CDK6:CCND2 = complex of CCND2, p-T177-CDK6
  p-T177-CDK6:CCND3 = complex of p-T177-CDK6, CCND3
  p-T177-CDK6:CCND:CDK6 inhibitors = any of p-T177-CDK6:CCND1:CDK6 inhibitors (CCND1), p-T177-CDK6:CCND2:CDK6 inhibitors (CCND2), p-T177-CDK6:CCND3:CDK6 inhibitors (CCND3)
  p-T177-CDK6:CCND1:CDK6 inhibitors (CCND1) = complex of p-T177-CDK6:CCND1, CDK6 inhibitors (CCND1)
  p-T177-CDK6:CCND2:CDK6 inhibitors (CCND2) = complex of p-T177-CDK6:CCND2, CDK6 inhibitors (CCND2)
  p-T177-CDK6:CCND3:CDK6 inhibitors (CCND3) = complex of p-T177-CDK6:CCND3, CDK6 inhibitors (CCND3)
References, PMID: 27146121, 26826116, 30724426, 33068248, 28418845, 27496135, 10973815, 28578693, 34110834, 25486476, 28607489, 24919854, 29269870, 17363486, 15542782, 26606677
Follows, from another pathway: CDK4/6:CCND complexes are activated by T-loop phosphorylation of CDK4/6 (in Cyclin D associated events in G1)

Participating genes (5): CCND1, CCND2, CCND3, CDK4, CDK6